EC 2.4.2.59: sulfide-dependent adenosine diphosphate thiazole synthase

Reaction catalysed:
- hydrogen sulfide + glycine + NAD(+) = ADP-5-ethyl-4-methylthiazole-2-carboxylate + nicotinamide + 3 H2O + H(+)
Comments:
- This iron dependent enzyme, found in most archaea, is involved in the biosynthesis of thiamine phosphate.
- The homologous enzyme from plants and fungi (EC 2.4.2.60) uses an intrinsic cysteine as sulfur donor and, unlike the archaeal enzyme, is a single turn-over enzyme.
Class: Transferases (EC 2.-.-.-) > Glycosyltransferases (EC 2.4.-.-) > Pentosyltransferases (EC 2.4.2.-)
Rhea reactions: hydrogen sulfide + glycine + NAD(+) = ADP-5-ethyl-4-methylthiazole-2-carboxylate + nicotinamide + 3 H2O + H(+) (RHEA:55704)
Cofactors recorded on its proteins: Fe(2+) (39)
Pathways recorded on its proteins:
- Cofactor biosynthesis; thiamine diphosphate biosynthesis (39)

Swiss-Prot proteins (39 in 39 organisms):
- Archaeoglobus fulgidus (strain ATCC 49558 / DSM 4304 / JCM 9628 / NBRC 100126 / VC-16): thi4 (O29556)
- Desulfosudis oleivorans (strain DSM 6200 / JCM 39069 / Hxd3) (Desulfococcus oleovorans): thi4 (A8ZVP3)
- Fervidobacterium nodosum (strain ATCC 35602 / DSM 5306 / Rt17-B1): thi4 (A7HMY3)
- Metallosphaera sedula (strain ATCC 51363 / DSM 5348 / JCM 9185 / NBRC 15509 / TH2): thi4 (A4YIV7)
- Methanocaldococcus jannaschii (strain ATCC 43067 / DSM 2661 / JAL-1 / JCM 10045 / NBRC 100440) (Methanococcus jannaschii): thi4 (Q58018)
- Methanococcoides burtonii (strain DSM 6242 / NBRC 107633 / OCM 468 / ACE-M): thi4 (Q12U93)
- Methanococcus aeolicus (strain ATCC BAA-1280 / DSM 17508 / OCM 812 / Nankai-3): thi4 (A6UV59)
- Methanococcus maripaludis (strain C5 / ATCC BAA-1333): thi4 (A4FWG7)
- Methanococcus maripaludis (strain C6 / ATCC BAA-1332): thi4 (A9A9W1)
- Methanococcus maripaludis (strain C7 / ATCC BAA-1331): thi4 (A6VGT9)
- Methanococcus maripaludis (strain DSM 14266 / JCM 13030 / NBRC 101832 / S2 / LL): thi4 (Q6LXJ8)
- Methanococcus vannielii (strain ATCC 35089 / DSM 1224 / JCM 13029 / OCM 148 / SB): thi4 (A6UPZ7)
- Methanoculleus marisnigri (strain ATCC 35101 / DSM 1498 / JR1): thi4 (A3CXS4)
- Methanosarcina acetivorans (strain ATCC 35395 / DSM 2834 / JCM 12185 / C2A): thi4 (Q8TM19)
- Methanosarcina barkeri (strain Fusaro / DSM 804): thi4 (Q46AR1)
- Methanosarcina mazei (strain ATCC BAA-159 / DSM 3647 / Goe1 / Go1 / JCM 11833 / OCM 88) (Methanosarcina frisia): thi4 (Q8Q0B5)
- Methanothermobacter thermautotrophicus (strain ATCC 29096 / DSM 1053 / JCM 10044 / NBRC 100330 / Delta H) (Methanobacterium thermoautotrophicum): thi4 (O27657)
- Methanothrix thermoacetophila (strain DSM 6194 / JCM 14653 / NBRC 101360 / PT) (Methanosaeta thermophila): thi4 (A0B880)
- Methanotorris igneus (strain DSM 5666 / JCM 11834 / Kol 5): thi4 (F6BCS4)
- Pyrobaculum aerophilum (strain ATCC 51768 / DSM 7523 / JCM 9630 / CIP 104966 / NBRC 100827 / IM2): thi4 (Q8ZZM5)
- Pyrobaculum arsenaticum (strain DSM 13514 / JCM 11321 / PZ6): thi4 (A4WKY7)
- Pyrobaculum calidifontis (strain DSM 21063 / JCM 11548 / VA1): thi4 (A3MWF6)
- Pyrobaculum islandicum (strain DSM 4184 / JCM 9189 / GEO3): thi4 (A1RW13)
- Pyrobaculum neutrophilum (strain DSM 2338 / JCM 9278 / NBRC 100436 / V24Sta) (Thermoproteus neutrophilus): thi4 (B1YDX0)
- Pyrococcus abyssi (strain GE5 / Orsay): thi4 (Q9V0J8)
- Pyrococcus furiosus (strain ATCC 43587 / DSM 3638 / JCM 8422 / Vc1): thi4 (Q8U0Q5)
- Pyrococcus horikoshii (strain ATCC 700860 / DSM 12428 / JCM 9974 / NBRC 100139 / OT-3): thi4 (O59082)
- Saccharolobus islandicus (strain L.S.2.15 / Lassen #1) (Sulfolobus islandicus): thi4 (C3MQY1)
- Saccharolobus islandicus (strain M.14.25 / Kamchatka #1) (Sulfolobus islandicus): thi4 (C3MWW9)
- Saccharolobus islandicus (strain M.16.27) (Sulfolobus islandicus): thi4 (C3N6N6)
- Saccharolobus islandicus (strain M.16.4 / Kamchatka #3) (Sulfolobus islandicus): thi4 (C4KIA7)
- Saccharolobus islandicus (strain Y.G.57.14 / Yellowstone #1) (Sulfolobus islandicus): thi4 (C3N749)
- Saccharolobus islandicus (strain Y.N.15.51 / Yellowstone #2) (Sulfolobus islandicus): thi4 (C3NGI6)
- Saccharolobus solfataricus (strain ATCC 35092 / DSM 1617 / JCM 11322 / P2) (Sulfolobus solfataricus): thi4 (Q97ZY5)
- Solidesulfovibrio magneticus (strain ATCC 700980 / DSM 13731 / RS-1) (Desulfovibrio magneticus): thi4 (C4XIR5)
- Sulfolobus acidocaldarius (strain ATCC 33909 / DSM 639 / JCM 8929 / NBRC 15157 / NCIMB 11770): thi4 (Q4JAF8)
- Sulfurisphaera tokodaii (strain DSM 16993 / JCM 10545 / NBRC 100140 / 7) (Sulfolobus tokodaii): thi4 (Q975R0)
- Thermococcus kodakarensis (strain ATCC BAA-918 / JCM 12380 / KOD1) (Pyrococcus kodakaraensis (strain KOD1)): thi4 (Q5JD25)
- Thermotoga maritima (strain ATCC 43589 / DSM 3109 / JCM 10099 / NBRC 100826 / MSB8): thi4 (Q9WZP4)
